Curated chemical-gene interactions, Comparative Toxicogenomics Database
Organism: Homo sapiens

The compound results in increased metabolism of protein:
- ACTB, ALB, DHX9, H4C1, HBB, HNRNPK, HSP90AA1, HSPA1A, HSPA8, LMNA, MYH9, PKM (PMID 29267982)

The compound results in increased expression of mRNA:
- HMOX1, NOTCH3, PMAIP1 (PMID 20713136)
- CXCL8, NQO1 (PMID 20491607)

The compound results in increased activity of promoter:
- AKR1C2 (PMID 21195160)

The compound results in increased expression of protein:
- CCL4 (PMID 18353026)

Interactions in context:
- [the compound co-treated with 2-methyl-4-isothiazolin-3-one] results in decreased expression of CXCL14 protein (PMID 31734321)
- [the compound co-treated with 2-methyl-4-isothiazolin-3-one] results in increased expression of VEGFA protein (PMID 25617811)

Effects on cell and tissue processes:
- the compound results in increased positive regulation of transcription from RNA polymerase II promoter in response to oxidative stress, in Keratinocytes, Cell Line (PMID 32335162)

Compound: 5-chloro-2-methyl-4-isothiazolin-3-one (MeSH C011421)
